Organism: Mycolicibacterium smegmatis (strain ATCC 700084 / mc(2)155) (Mycobacterium smegmatis)

Member: Trehalose 2-sulfotransferase, gene stf0 (MSMEG_0630), UniProt A0QQ53, EC 2.8.2.37
  alpha,alpha-trehalose + 3'-phosphoadenylyl sulfate = 2-O-sulfo-alpha,alpha-trehalose + adenosine 3',5'-bisphosphate + H(+) [RHEA:41608] PMID:15258569
  Evidence for the pathway: experimental (PMID:15258569)

Pathway: Glycolipid metabolism in Mycolicibacterium smegmatis (strain ATCC 700084 / mc(2)155) (Mycobacterium smegmatis).
